# kdgT

Organism: Escherichia coli K-12 MG1655
Source: RegulonDB 14.5
Location: 4101690-4102673, forward strand
Promoter sequences: the transcription start is the capital letter

Genes in order:
1. kdgT (b3909): 2-dehydro-3-deoxy-D-gluconate:H+ symporter

Transcription units:
- kdgT; repressed by GlaR. Weak evidence.
